A KEGG ortholog group

Functional classification
KEGG Orthology (KO) > Brite Hierarchies > Protein families: metabolism > Peptidases and inhibitors
KEGG Orthology (KO) > Brite Hierarchies > Protein families: genetic information processing > Ubiquitin system
Enzymes > 3. Hydrolases > 3.4  Acting on peptide bonds (peptidases) > 3.4.19  Omega peptidases > 3.4.19.12  ubiquitinyl hydrolase 1
Peptidases and inhibitors > Cysteine peptidases > Family C19: ubiquitin-specific protease family
Ubiquitin system > Deubiquitinating enzyme (DUB) > Ubiquitin-specific proteases (UBPs) > UBP/USP

This ortholog is ubiquitin carboxyl-terminal hydrolase 31.
KEGG ortholog K11852
Symbol: USP31
EC: 3.4.19.12

Genes in model organisms
Homo sapiens (human): USP31
Mus musculus (house mouse): Usp31
Drosophila melanogaster (fruit fly): Usp15-31
Rattus norvegicus (rat): Usp31
Danio rerio (zebrafish): usp31

Cross-references
GO: 0004843

References
Tzimas C et al. Human ubiquitin specific protease 31 is a deubiquitinating enzyme implicated in activation of nuclear factor-kappaB. Cell Signal 18:83-92 (2006) doi:10.1016/j.cellsig.2005.03.017
